A pathway in Pan troglodytes.

How the pathway is wired (the order is not curated; it follows the arrows of the diagram):
1. SMO leads to STK36
2. PTCH leads to SMO
3. PTCH leads to PTCH (dashed line)
4. CDC2 (CDK1) leads to CCNB1
5. CCNB1 leads to CDC2 (CDK1) (dashed line)
6. GLI1 leads to GLI1 (dashed line)
7. GLI2 leads to GLI2 (dashed line)
8. GLI3 leads to GLI3 (dashed line)
9. SKI leads to GLI3
10. PTCH2 -- D
11. PTCH2 leads to SMO
12. PTCH -- D
13. CY->PM leads to RAB23
14. RAB23 leads to RAB23 (dashed line)
15. SUFU leads to SUFU
16. SUFU leads to SUFU (dashed line)
17. SAP18 leads to SUFU
18. SAP18 leads to GLI1

Also drawn, without a connecting line: SMO; SIN3A; CCNB1

Members (21): PTCH2, SHH, CDK1, DHH, SMO, IHH, GLI3, SKI, SUFU, SAP18, SIN3A, GLI1, GAS1, CREBBP, DYRK1A, GLI2, STK36, CCNB1, RAB23, IGF2, HHIP

Pathway name: Hedgehog signaling pathway
Pan troglodytes pathway, WikiPathways WP905
This pathway was inferred from Homo sapiens pathway WP47(r20775)] with a 68% conversion rate.
Classified as: Hedgehog signaling pathway

The Hedgehog proteins are a family of secreted ligands that include sonic hedgehog, Indian hedgehog and desert hedgehog in humans. Binding of Hedgehog ligands to their receptors, Patched 1 and 2, prevents inhibition of a 7 transmembrane receptor called Smoothened. This leads to activation of GLI family of transcription factors (GLI1-3). Signaling through the Hedgehog pathway is essential for development of many tissues and organs. This pathway is highly conserved among metazoans. Aberrant activation of this pathway has been associated with a number of human malignancies including carcinoma of lung, esophagus, pancreas and prostate.

Source: NetPath http://www.netpath.org/pathways?path_id=NetPath_10

NetPath:10 ; cellmap:10 - Hedgehog Signaling Pathway
This cancer signaling pathway is available at Cancer Cell Map (http://cancer.cellmap.org) and NetPath (http://www.netpath.org) and is part of a collaborative project between the Computational Biology Center at Memorial Sloan-Kettering Cancer Center (http://cbio.mskcc.org), PandeyLab at Johns Hopkins University (http://pandeylab.igm.jhmi.edu) and Institute of Bioinformatics (http://www.ibioinformatics.org).  If you use this pathway, you must cite the Cancer Cell Map and NetPath websites until the pathway is published.

http://cancer.cellmap.org; http://www.netpath.org

Diagram labels: Accession Number: NetPath 10; cellmap:10; Receptor; Ligand; PM->EN; Molecule in the pathway; Proteins in a complex interaction; Enzyme complex; Molecular Association; (Protein-protein interaction); Reaction through unknown mechanisms/molecules; CY->NU; Autophosphorylation; Acetylation; Deacetylation; Glycosylation; Methylation; Demethylation; Palmitoylation; Phosphorylation; Dephosphorylation; Proteolytic cleavage; Sumoylation; Desumoylation; Ubiquitination; Deubiquitination; Activation; Inhibition; Recruitment; Control; Translocation; Cytoplasm; Extracellular; Endosome; Endoplasmic reticulum; Golgi apparatus; Mitochondrion; Nucleus; Plasma membrane
References:
- Mohler J (1988) Requirements for hedgehod, a segmental polarity gene, in patterning larval and adult cuticle of Drosophila. Genetics. PMID 3147217
- Lum L et al. (2004) The Hedgehog response network: sensors, switches, and routers. Science. PMID 15205520